Pathway: Microbial metabolism in diverse environments (part 12 of 14)
KEGG reference pathway map01120

## Further reactions
1,4-Dichlorobenzene <=> 3,6-Dichloro-cis-1,2-dihydroxycyclohexa-3,5-diene. Reaction R05429: 1,4-Dichlorobenzene + Oxygen + NADH + H+ <=> 3,6-Dichloro-cis-1,2-dihydroxycyclohexa-3,5-diene + NAD+ [EC 1.14.12.26]. Catalysed by benzene/toluene/chlorobenzene dioxygenase subunit alpha (todC1, bedC1, K03268); benzene/toluene/chlorobenzene dioxygenase subunit beta (todC2, bedC2, K16268); benzene/toluene/chlorobenzene dioxygenase ferredoxin component (todB, tcbAc, K18089); benzene/toluene/chlorobenzene dioxygenase ferredoxin reductase component (todA, tcbAd, K18090).
3,6-Dichloro-cis-1,2-dihydroxycyclohexa-3,5-diene <=> 3,6-Dichlorocatechol. Reaction R05397: 3,6-Dichloro-cis-1,2-dihydroxycyclohexa-3,5-diene + NAD+ <=> 3,6-Dichlorocatechol + NADH + H+ [EC 1.3.1.119]. Catalysed by cis-1,2-dihydrobenzene-1,2-diol/chlorobenzene dihydrodiol dehydrogenase (todD, tcbB, K16269).
3,6-Dichlorocatechol <=> 2,5-Dichloro-cis,cis-muconate. Reaction R05409: 3,6-Dichlorocatechol + Oxygen <=> 2,5-Dichloro-cis,cis-muconate [EC 1.13.11.-]. Catalysed by chlorocatechol 1,2-dioxygenase (tcbC, tfdC, K15253).
Reaction R06850: 1,4-Dichlorobenzene <=> Chlorobenzene.
Tetrabromobisphenol A <=> Tribromobisphenol A. Reaction R06876: Tetrabromobisphenol A <=> Tribromobisphenol A + Hydrobromic acid [EC 1.97.1.-].
Tribromobisphenol A <=> Dibromobisphenol A. Reaction R06877: Tribromobisphenol A <=> Dibromobisphenol A + Hydrobromic acid [EC 1.97.1.-].
Dibromobisphenol A <=> Monobromobisphenol A. Reaction R06878: Dibromobisphenol A <=> Monobromobisphenol A + Hydrobromic acid [EC 1.97.1.-].
Monobromobisphenol A <=> Bisphenol A. Reaction R06879: Monobromobisphenol A <=> Bisphenol A + Hydrobromic acid [EC 1.97.1.-].
Links Bisphenol A and 4-Methyl-2,4-bis-(p-hydroxyphenyl)pent-1-ene. Reaction R06880: 2 Bisphenol A <=> 4-Methyl-2,4-bis-(p-hydroxyphenyl)pent-1-ene.
Reaction R06881: Bisphenol A <=> 5-Hydroxybisphenol A.
Reaction R06882: 5-Hydroxybisphenol A <=> 4,5-Bisphenol-o-quinone.
Bisphenol A <=> 1,2-Bis(4-hydroxyphenyl)-2-propanol. Reaction R06883: Bisphenol A + NADH + H+ + Oxygen <=> 1,2-Bis(4-hydroxyphenyl)-2-propanol + NAD+ + H2O [EC 1.14.-.-].
1,2-Bis(4-hydroxyphenyl)-2-propanol <=> 4,4'-Dihydroxy-alpha-methylstilbene. Reaction R06885: 1,2-Bis(4-hydroxyphenyl)-2-propanol <=> 4,4'-Dihydroxy-alpha-methylstilbene + H2O [EC 4.2.1.-].
4,4'-Dihydroxy-alpha-methylstilbene <=> 4-Hydroxybenzaldehyde + 4'-Hydroxyacetophenone. Reaction R06886: 4,4'-Dihydroxy-alpha-methylstilbene + Oxygen <=> 4-Hydroxybenzaldehyde + 4'-Hydroxyacetophenone [EC 1.3.-.-].
4'-Hydroxyacetophenone <=> 4-Hydroxyphenyl acetate. Reaction R06892: 4'-Hydroxyacetophenone + NADPH + H+ + Oxygen <=> 4-Hydroxyphenyl acetate + NADP+ + H2O [EC 1.14.13.84]. Catalysed by 4-hydroxyacetophenone monooxygenase (hapE, K14520).
4-Hydroxyphenyl acetate <=> Hydroquinone. Reaction R06893: 4-Hydroxyphenyl acetate + H2O <=> Hydroquinone + Acetate [EC 3.1.1.2]. Enzyme: arylesterase.
Bisphenol A <=> 2,2-Bis(4-hydroxyphenyl)-1-propanol. Reaction R06884: Bisphenol A + NADH + H+ + Oxygen <=> 2,2-Bis(4-hydroxyphenyl)-1-propanol + NAD+ + H2O [EC 1.14.13.-].
Reaction R06887: 2,2-Bis(4-hydroxyphenyl)-1-propanol <=> 2,2-Bis(4-hydroxyphenyl)-propanoic acid.
2,2-Bis(4-hydroxyphenyl)-1-propanol <=> 2,3-Bis(4-hydroxyphenyl)-1,2-propanediol. Reaction R06888: 2,2-Bis(4-hydroxyphenyl)-1-propanol + NADH + H+ + Oxygen <=> 2,3-Bis(4-hydroxyphenyl)-1,2-propanediol + NAD+ + H2O [EC 1.14.-.-].
Links 2,3-Bis(4-hydroxyphenyl)-1,2-propanediol and 4-Hydroxybenzoate + 4-Hydroxyphenacyl alcohol. Reaction R06889: 2,3-Bis(4-hydroxyphenyl)-1,2-propanediol <=> 4-Hydroxyphenacyl alcohol + 4-Hydroxybenzoate [EC 1.13.-.-].
4-Hydroxyphenacyl alcohol <=> 4-Hydroxybenzoate. Reaction R01305: 4-Hydroxyphenacyl alcohol + Oxygen <=> 4-Hydroxybenzoate + Formate [EC 1.13.11.41]. Catalysed by 2,4'-dihydroxyacetophenone dioxygenase (dad, K05913).
4-Ethylphenol <=> 1-(4'-Hydroxyphenyl)ethanol. Reaction R06890: 4-Ethylphenol + NADPH + H+ + Oxygen <=> 1-(4'-Hydroxyphenyl)ethanol + NADP+ + H2O [EC 1.14.13.-].
1-(4'-Hydroxyphenyl)ethanol <=> 4'-Hydroxyacetophenone. Reaction R06891: 1-(4'-Hydroxyphenyl)ethanol + NAD+ <=> 4'-Hydroxyacetophenone + NADH + H+ [EC 1.1.1.-].
Reaction R06901: Tetralin <=> 5,6,7,8-Tetrahydro-2-naphthoic acid.
Reaction R06899: 5,6,7,8-Tetrahydro-2-naphthoic acid <=> Decahydro-2-naphthoic acid.
Reaction R06900: 5,6,7,8-Tetrahydro-2-naphthoic acid <=> cis-2-Carboxycyclohexyl-acetic acid.
2-Methylnaphthalene <=> 2-Naphtylmethylsuccinic acid. Reaction R06903: 2-Methylnaphthalene + Fumarate <=> 2-Naphtylmethylsuccinic acid [EC 4.1.99.-]. Catalysed by naphthyl-2-methylsuccinate synthase alpha subunit (nmsA, K01670); naphthyl-2-methylsuccinate synthase beta subunit (nmsB, K15567); naphthyl-2-methylsuccinate synthase gamma subunit (nmsC, K15568).
2-Naphtylmethylsuccinic acid <=> Naphthyl-2-methyl-succinyl-CoA. Reaction R06904: 2-Naphtylmethylsuccinic acid + Succinyl-CoA <=> Naphthyl-2-methyl-succinyl-CoA + Succinate [EC 2.8.3.-]. Catalysed by naphthyl-2-methylsuccinate CoA transferase subunit (bnsE, K15569); naphthyl-2-methylsuccinate CoA transferase subunit (bnsF, K15570).
Naphthyl-2-methyl-succinyl-CoA <=> Naphthyl-2-methylene-succinyl-CoA. Reaction R06905: Naphthyl-2-methyl-succinyl-CoA <=> Naphthyl-2-methylene-succinyl-CoA + 2 H+ [EC 1.3.99.-]. Catalysed by naphthyl-2-methylsuccinyl-CoA dehydrogenase (bnsG, K15571).
Naphthyl-2-methylene-succinyl-CoA <=> Naphthyl-2-hydroxymethyl-succinyl CoA. Reaction R06906: Naphthyl-2-methylene-succinyl-CoA + H2O <=> Naphthyl-2-hydroxymethyl-succinyl CoA [EC 4.2.1.-]. Catalysed by naphthyl-2-hydroxymethylsuccinyl-CoA hydratase (bnsH, K15572).
Naphthyl-2-hydroxymethyl-succinyl CoA <=> Naphthyl-2-oxomethyl-succinyl-CoA. Reaction R06907: Naphthyl-2-hydroxymethyl-succinyl CoA <=> Naphthyl-2-oxomethyl-succinyl-CoA + 2 H+ [EC 1.1.-.-]. Catalysed by naphthyl-2-hydroxymethylsuccinyl-CoA dehydrogenase BnsD subunit (bnsD, K19958).
Naphthyl-2-oxomethyl-succinyl-CoA <=> 2-Naphthoyl-CoA. Reaction R06908: Naphthyl-2-oxomethyl-succinyl-CoA + CoA <=> 2-Naphthoyl-CoA + Succinyl-CoA [EC 2.3.1.-]. Catalysed by naphthyl-2-oxomethyl-succinyl-CoA thiolase subunit (bnsA, K15574); naphthyl-2-oxomethyl-succinyl-CoA thiolase subunit (bnsB, K15575).
2-Naphthoyl-CoA <=> 2-Naphthoic acid. Reaction R07881: 2-Naphthoyl-CoA + H2O <=> 2-Naphthoic acid + CoA [EC 2.8.3.-].
Reaction R06898: 2-Naphthoic acid <=> 5,6,7,8-Tetrahydro-2-naphthoic acid.
2-Naphthoic acid <=> 1-Hydroxy-2-naphthoate. Reaction R06902: 2-Naphthoic acid + FADH2 + Oxygen <=> 1-Hydroxy-2-naphthoate + FAD + H2O. Catalysed by 2-naphthoate monooxygenase (nmoAB, K14586).
1-Methylnaphthalene <=> cis-1,2-Dihydroxy-1,2-dihydro-8-methylnaphthalene. Reaction R06909: 1-Methylnaphthalene + Oxygen + NADH + H+ <=> cis-1,2-Dihydroxy-1,2-dihydro-8-methylnaphthalene + NAD+ [EC 1.14.12.12]. Catalysed by naphthalene 1,2-dioxygenase ferredoxin component (nahAb, nagAb, K14578); naphthalene 1,2-dioxygenase subunit alpha (nahAc, ndoB, K14579); naphthalene 1,2-dioxygenase subunit beta (nahAd, ndoC, K14580); naphthalene 1,2-dioxygenase ferredoxin reductase component (nahAa, nagAa, K14581).
cis-1,2-Dihydroxy-1,2-dihydro-8-methylnaphthalene <=> 1,2-Dihydroxy-8-methylnaphthalene. Reaction R06910: cis-1,2-Dihydroxy-1,2-dihydro-8-methylnaphthalene + NAD+ <=> 1,2-Dihydroxy-8-methylnaphthalene + NADH + H+ [EC 1.3.1.29]. Catalysed by cis-1,2-dihydro-1,2-dihydroxynaphthalene/dibenzothiophene dihydrodiol dehydrogenase (nahB, doxE, K14582).
Links 1,2-Dihydroxy-8-methylnaphthalene and 2-Hydroxy-8-methylchromene-2-carboxylate. Reaction R06911: 1,2-Dihydroxy-8-methylnaphthalene + Oxygen <=> 2-Hydroxy-8-methylchromene-2-carboxylate [EC 1.13.-.-].
Reaction R06912: 2-Hydroxy-8-methylchromene-2-carboxylate <=> 2-Hydroxy-3-methylbenzalpyruvate [EC 5.3.99.-].
2-Hydroxy-3-methylbenzalpyruvate <=> 3-Methylsalicylaldehyde. Reaction R06913: 2-Hydroxy-3-methylbenzalpyruvate + H2O <=> 3-Methylsalicylaldehyde + Pyruvate [EC 4.2.1.-].
3-Methylsalicylaldehyde <=> 3-Methylsalicylate. Reaction R06914: 3-Methylsalicylaldehyde + NAD+ + H2O <=> 3-Methylsalicylate + NADH + H+ [EC 1.2.1.-].
3-Methylsalicylate <=> 2,3-Dihydroxytoluene. Reaction R06915: 3-Methylsalicylate + Oxygen + NADH + H+ <=> 2,3-Dihydroxytoluene + NAD+ + CO2 + H2O [EC 1.14.13.1]. Catalysed by salicylate hydroxylase (K00480).
1-Methylnaphthalene <=> 1-Hydroxymethylnaphthalene. Reaction R06916: 1-Methylnaphthalene + Oxygen + NADH + H+ <=> 1-Hydroxymethylnaphthalene + NAD+ + H2O [EC 1.14.13.-].
1-Hydroxymethylnaphthalene <=> 1-Naphthaldehyde. Reaction R06917: 1-Hydroxymethylnaphthalene + NAD+ <=> 1-Naphthaldehyde + NADH + H+ [EC 1.1.1.1]. Catalysed by alcohol dehydrogenase (ADH, K00001); S-(hydroxymethyl)glutathione dehydrogenase / alcohol dehydrogenase (frmA, ADH5, K00121); acetaldehyde dehydrogenase / alcohol dehydrogenase (adhE, K04072); alcohol dehydrogenase, propanol-preferring (adhP, K13953); alcohol dehydrogenase (yiaY, K13954).
1-Naphthaldehyde <=> 1-Naphthoic acid. Reaction R06918: 1-Naphthaldehyde + NAD+ + H2O <=> 1-Naphthoic acid + NADH + H+ [EC 1.2.1.-].
Links 1-Naphthoic acid and cis-1,2-Dihydroxy-1,2-dihydro-8-carboxynaphthalene. Reaction R06919: 1-Naphthoic acid + Oxygen + NADH + H+ <=> cis-1,2-Dihydroxy-1,2-dihydro-8-carboxynaphthalene + NAD+ [EC 1.14.12.-].
Reaction R06920: cis-1,2-Dihydroxy-1,2-dihydro-8-carboxynaphthalene <=> 1,2-Dihydroxy-8-carboxynaphthalene [EC 1.1.-.-].
Links 1,2-Dihydroxy-8-carboxynaphthalene and 2-Carboxy-2-hydroxy-8-carboxychromene. Reaction R06921: 1,2-Dihydroxy-8-carboxynaphthalene + Oxygen <=> 2-Carboxy-2-hydroxy-8-carboxychromene [EC 1.13.-.-].
Reaction R06922: 2-Carboxy-2-hydroxy-8-carboxychromene <=> 2-Hydroxy-3-carboxybenzalpyruvate [EC 5.3.99.-].
2-Hydroxy-3-carboxybenzalpyruvate <=> 3-Formylsalicylic acid. Reaction R06923: 2-Hydroxy-3-carboxybenzalpyruvate + H2O <=> 3-Formylsalicylic acid + Pyruvate [EC 4.2.1.-].
Links 3-Formylsalicylic acid and 2-Hydroxyisophthalic acid. Reaction R06924: 3-Formylsalicylic acid + Oxygen + H2O <=> 2-Hydroxyisophthalic acid + Hydrogen peroxide [EC 1.2.3.-].
Links 2-Hydroxyisophthalic acid and Salicylate. Reaction R06925: 2-Hydroxyisophthalic acid <=> Salicylate + CO2 [EC 4.1.1.-].
2-Methylnaphthalene <=> (2-Naphthyl)methanol. Reaction R06926: 2-Methylnaphthalene + Oxygen + NADH + H+ <=> (2-Naphthyl)methanol + NAD+ + H2O [EC 1.14.13.-].
(2-Naphthyl)methanol <=> 2-Naphthaldehyde. Reaction R06927: (2-Naphthyl)methanol + NAD+ <=> 2-Naphthaldehyde + NADH + H+ [EC 1.1.1.1]. Catalysed by alcohol dehydrogenase (ADH, K00001); S-(hydroxymethyl)glutathione dehydrogenase / alcohol dehydrogenase (frmA, ADH5, K00121); acetaldehyde dehydrogenase / alcohol dehydrogenase (adhE, K04072); alcohol dehydrogenase, propanol-preferring (adhP, K13953); alcohol dehydrogenase (yiaY, K13954).
2-Naphthaldehyde <=> 2-Naphthoic acid. Reaction R06928: 2-Naphthaldehyde + NAD+ + H2O <=> 2-Naphthoic acid + NADH + H+ [EC 1.2.1.-].
Reaction R06929: 2-Naphthaldehyde <=> 4-Formylsalicylic acid.
(2-Naphthyl)methanol <=> cis-1,2-Dihydroxy-1,2-dihydro-7-hydroxymethylnaphthalene. Reaction R06930: (2-Naphthyl)methanol + Oxygen + NADH + H+ <=> cis-1,2-Dihydroxy-1,2-dihydro-7-hydroxymethylnaphthalene + NAD+ [EC 1.14.12.12]. Catalysed by naphthalene 1,2-dioxygenase ferredoxin component (nahAb, nagAb, K14578); naphthalene 1,2-dioxygenase subunit alpha (nahAc, ndoB, K14579); naphthalene 1,2-dioxygenase subunit beta (nahAd, ndoC, K14580); naphthalene 1,2-dioxygenase ferredoxin reductase component (nahAa, nagAa, K14581).
cis-1,2-Dihydroxy-1,2-dihydro-7-hydroxymethylnaphthalene <=> 1,2-Dihydroxy-7-hydroxymethylnaphthalene. Reaction R06931: cis-1,2-Dihydroxy-1,2-dihydro-7-hydroxymethylnaphthalene + NAD+ <=> 1,2-Dihydroxy-7-hydroxymethylnaphthalene + NADH + H+ [EC 1.3.1.29]. Catalysed by cis-1,2-dihydro-1,2-dihydroxynaphthalene/dibenzothiophene dihydrodiol dehydrogenase (nahB, doxE, K14582).
Links 1,2-Dihydroxy-7-hydroxymethylnaphthalene and 2-Hydroxy-7-hydroxymethylchromene-2-carboxylate. Reaction R06932: 1,2-Dihydroxy-7-hydroxymethylnaphthalene + Oxygen <=> 2-Hydroxy-7-hydroxymethylchromene-2-carboxylate [EC 1.13.-.-].
Reaction R06933: 2-Hydroxy-7-hydroxymethylchromene-2-carboxylate <=> 2-Hydroxy-4-hydroxymethylbenzalpyruvate [EC 5.3.99.-].
2-Hydroxy-4-hydroxymethylbenzalpyruvate <=> 4-Hydroxymethylsalicylaldehyde. Reaction R06934: 2-Hydroxy-4-hydroxymethylbenzalpyruvate + H2O <=> 4-Hydroxymethylsalicylaldehyde + Pyruvate [EC 4.2.1.-].
4-Hydroxymethylsalicylaldehyde <=> 4-Hydroxymethylsalicylate. Reaction R06935: 4-Hydroxymethylsalicylaldehyde + NAD+ + H2O <=> 4-Hydroxymethylsalicylate + NADH + H+ [EC 1.2.1.-].
4-Hydroxymethylsalicylate <=> 4-Hydroxymethylcatechol. Reaction R06936: 4-Hydroxymethylsalicylate + Oxygen + NADH + H+ <=> 4-Hydroxymethylcatechol + NAD+ + H2O + CO2 [EC 1.14.13.1]. Catalysed by salicylate hydroxylase (K00480).
2-Methylnaphthalene <=> cis-1,2-Dihydroxy-1,2-dihydro-7-methylnaphthalene. Reaction R06937: 2-Methylnaphthalene + Oxygen + NADH + H+ <=> cis-1,2-Dihydroxy-1,2-dihydro-7-methylnaphthalene + NAD+ [EC 1.14.12.12]. Catalysed by naphthalene 1,2-dioxygenase ferredoxin component (nahAb, nagAb, K14578); naphthalene 1,2-dioxygenase subunit alpha (nahAc, ndoB, K14579); naphthalene 1,2-dioxygenase subunit beta (nahAd, ndoC, K14580); naphthalene 1,2-dioxygenase ferredoxin reductase component (nahAa, nagAa, K14581).
Reaction R06938: cis-1,2-Dihydroxy-1,2-dihydro-7-methylnaphthalene <=> 4-Methylsalicylate.
4-Methylsalicylate <=> 4-Methylcatechol. Reaction R06939: 4-Methylsalicylate + Oxygen + NADH + H+ <=> 4-Methylcatechol + NAD+ + H2O + CO2 [EC 1.14.13.1]. Catalysed by salicylate hydroxylase (K00480).
Links N-Cyclohexylformamide and Formate + Cyclohexylamine. Reaction R06940: N-Cyclohexylformamide + H2O <=> Cyclohexylamine + Formate [EC 3.5.1.-].
Links Cyclohexane and Cyclohexanol. Reaction R06945: Cyclohexane + Oxygen + NADH + H+ <=> Cyclohexanol + NAD+ + H2O [EC 1.14.15.3, 1.14.13.-]. Enzyme: alkane 1-monooxygenase.
Melamine <=> Ammeline. Reaction R06968: Melamine + H2O <=> Ammeline + Ammonia [EC 3.5.4.45, 3.8.1.8]. Catalysed by atrazine chlorohydrolase (atzA, K05394); melamine deaminase (triA, K21593).
Ammeline <=> Ammelide. Reaction R06969: Ammeline + H2O <=> Ammelide + Ammonia [EC 3.5.4.45]. Catalysed by melamine deaminase (triA, K21593).
Cyromazine <=> N-Cyclopropylammeline. Reaction R06970: Cyromazine + H2O <=> N-Cyclopropylammeline + Ammonia [EC 3.5.4.-].
N-Cyclopropylammeline <=> N-Cyclopropylammelide. Reaction R06971: N-Cyclopropylammeline + H2O <=> N-Cyclopropylammelide + Ammonia [EC 3.5.4.-].
N-Cyclopropylammelide <=> Cyanuric acid. Reaction R06972: N-Cyclopropylammelide + H2O <=> Cyanuric acid + Cyclopropylamine [EC 3.5.4.-].
(Z)-Phenylacetaldehyde oxime <=> Phenylacetonitrile. Reaction R07638: (Z)-Phenylacetaldehyde oxime <=> Phenylacetonitrile + H2O [EC 1.14.14.44, 4.8.1.4]. Catalysed by phenylacetaldoxime dehydratase (oxdB, K10566).
Phenylacetonitrile <=> 2-Phenylacetamide. Reaction R07854: Phenylacetonitrile + H2O <=> 2-Phenylacetamide [EC 4.2.1.84]. Catalysed by nitrile hydratase subunit alpha (nthA, K01721); nitrile hydratase subunit beta (nthB, K20807).
2-Phenylacetamide <=> Phenylacetic acid. Reaction R02540: 2-Phenylacetamide + H2O <=> Phenylacetic acid + Ammonia [EC 3.5.1.4]. Catalysed by amidase (amiE, K01426).
Phenylacetonitrile <=> Phenylacetic acid. Reaction R07855: Phenylacetonitrile + 2 H2O <=> Phenylacetic acid + Ammonia [EC 3.5.5.1]. Catalysed by nitrilase (K01501).
Toluene-4-sulfonate <=> 4-Cresol. Reaction R07663: Toluene-4-sulfonate + Oxygen <=> 4-Cresol + Sulfate [EC 1.14.13.-].
(S)-Mandelate <=> alpha-Oxo-benzeneacetic acid. Reaction R07664: (S)-Mandelate + FMN <=> alpha-Oxo-benzeneacetic acid + Reduced FMN [EC 1.1.99.31]. Catalysed by (S)-mandelate dehydrogenase (mdlB, K15054).
alpha-Oxo-benzeneacetic acid <=> Benzaldehyde. Reaction R01764: alpha-Oxo-benzeneacetic acid <=> Benzaldehyde + CO2 [EC 4.1.1.7]. Catalysed by benzoylformate decarboxylase (mdlC, K01576).
beta-1,2,3,4,5,6-Hexachlorocyclohexane <=> beta-2,3,4,5,6-Pentachlorocyclohexanol. Reaction R07669: beta-1,2,3,4,5,6-Hexachlorocyclohexane + H2O <=> beta-2,3,4,5,6-Pentachlorocyclohexanol + Hydrochloric acid [EC 3.8.1.5]. Catalysed by haloalkane dehalogenase (dhaA, K01563).
beta-2,3,4,5,6-Pentachlorocyclohexanol <=> beta-2,3,5,6-Tetrachloro-1,4-cyclohexanediol. Reaction R07670: beta-2,3,4,5,6-Pentachlorocyclohexanol + H2O <=> beta-2,3,5,6-Tetrachloro-1,4-cyclohexanediol + Hydrochloric acid [EC 3.8.1.5]. Catalysed by haloalkane dehalogenase (dhaA, K01563).
Anthracene <=> Anthracene-9,10-dihydrodiol. Reaction R07687: Anthracene + Oxygen + 2 H+ + 2 e- <=> Anthracene-9,10-dihydrodiol [EC 1.14.-.-].
Links Anthracene-9,10-dihydrodiol and 9,10-Dihydroxyanthracene. Reaction R07688: Anthracene-9,10-dihydrodiol <=> 9,10-Dihydroxyanthracene + 2 H+ [EC 1.1.-.-].
Links 9,10-Dihydroxyanthracene and Anthraquinone. Reaction R07689: 9,10-Dihydroxyanthracene <=> Anthraquinone + 2 H+.
Phenylboronic acid <=> Phenol. Reaction R07697: Phenylboronic acid + Oxygen <=> Phenol + Boric acid [EC 1.14.-.-].
Aniline <=> Catechol. Reaction R07700: Aniline + Oxygen <=> Catechol + Ammonia [EC 1.14.-.-].
1,2-Dihydrophthalic acid <=> Phthalate. Reaction R07703: 1,2-Dihydrophthalic acid + NAD+ <=> Phthalate + NADH + H+ [EC 1.3.1.19]. Catalysed by cis-1,2-dihydrobenzene-1,2-diol/chlorobenzene dihydrodiol dehydrogenase (todD, tcbB, K16269).
Anthracene <=> Anthracene-cis-1,2-dihydrodiol. Reaction R07704: Anthracene + Oxygen + NADH + H+ <=> Anthracene-cis-1,2-dihydrodiol + NAD+ [EC 1.14.12.12]. Catalysed by naphthalene 1,2-dioxygenase ferredoxin component (nahAb, nagAb, K14578); naphthalene 1,2-dioxygenase subunit alpha (nahAc, ndoB, K14579); naphthalene 1,2-dioxygenase subunit beta (nahAd, ndoC, K14580); naphthalene 1,2-dioxygenase ferredoxin reductase component (nahAa, nagAa, K14581).
Anthracene-cis-1,2-dihydrodiol <=> 1,2-Anthracenediol. Reaction R07705: Anthracene-cis-1,2-dihydrodiol + NAD+ <=> 1,2-Anthracenediol + NADH + H+ [EC 1.3.1.29]. Catalysed by cis-1,2-dihydro-1,2-dihydroxynaphthalene/dibenzothiophene dihydrodiol dehydrogenase (nahB, doxE, K14582).
Links 1,2-Anthracenediol and 4-(3-Hydroxy-2-naphthyl)-2-oxobut-3-enoic acid. Reaction R07701: 1,2-Anthracenediol + Oxygen <=> 4-(3-Hydroxy-2-naphthyl)-2-oxobut-3-enoic acid [EC 1.13.11.-].
Links 4-(3-Hydroxy-2-naphthyl)-2-oxobut-3-enoic acid and 3-Hydroxy-2-naphthoate + Pyruvate. Reaction R07692: 4-(3-Hydroxy-2-naphthyl)-2-oxobut-3-enoic acid + 2 H2O <=> 3-Hydroxy-2-naphthoate + Pyruvate.
Links 3-Hydroxy-2-naphthoate and 3-[6-(Carboxymethylene)cyclohexa-2,4-dien-1-ylidene]-2-oxopropanate. Reaction R07691: 3-Hydroxy-2-naphthoate + Oxygen <=> 3-[6-(Carboxymethylene)cyclohexa-2,4-dien-1-ylidene]-2-oxopropanate [EC 1.13.11.-].
Reaction R07696: 3-Hydroxy-2-naphthoate <=> 2,3-Dihydroxynaphthalene.
Nitrobenzene <=> Catechol. Reaction R07706: Nitrobenzene + Oxygen + NADH + H+ <=> Catechol + Nitrite + NAD+ [EC 1.14.12.23]. Catalysed by naphthalene 1,2-dioxygenase ferredoxin component (nahAb, nagAb, K14578); naphthalene 1,2-dioxygenase subunit alpha (nahAc, ndoB, K14579); naphthalene 1,2-dioxygenase subunit beta (nahAd, ndoC, K14580); naphthalene 1,2-dioxygenase ferredoxin reductase component (nahAa, nagAa, K14581).
o-Nitrobenzoate <=> o-Hydroxylaminobenzoate. Reaction R07727: o-Nitrobenzoate + 2 NADPH + 2 H+ <=> o-Hydroxylaminobenzoate + 2 NADP+ + H2O [EC 1.7.1.-]. Catalysed by 2-nitrobenzoate nitroreductase (nbaA, K15055).
Reaction R07730: o-Hydroxylaminobenzoate <=> 3-Hydroxyanthranilate [EC 5.4.99.-]. Catalysed by 2-hydroxylaminobenzoate mutase (nbaB, K15056).
Links o-Hydroxylaminobenzoate and Anthranilate. Reaction R07734: o-Hydroxylaminobenzoate + 2 H+ <=> Anthranilate + H2O [EC 1.4.-.-].
Bromoxynil <=> 2,6-Dibromohydroquinone. Reaction R07779: Bromoxynil + 2 NADPH + 2 H+ + Oxygen <=> 2,6-Dibromohydroquinone + 2 NADP+ + Hydrogen cyanide + H2O [EC 1.14.13.50]. Catalysed by pentachlorophenol monooxygenase (pcpB, K03391).
Bromoxynil <=> 3,5-Dibromo-4-hydroxybenzamide. Reaction R07780: Bromoxynil + H2O <=> 3,5-Dibromo-4-hydroxybenzamide [EC 4.2.1.84]. Catalysed by nitrile hydratase subunit alpha (nthA, K01721); nitrile hydratase subunit beta (nthB, K20807).
Links 3,5-Dibromo-4-hydroxybenzamide and 3,5-Dibromo-4-hydroxybenzoate. Reaction R07782: 3,5-Dibromo-4-hydroxybenzamide + H2O <=> 3,5-Dibromo-4-hydroxybenzoate + Ammonia [EC 3.5.1.-].
2,4-Dichloroaniline <=> 4-Chloroaniline. Reaction R07794: 2,4-Dichloroaniline + 2 H+ <=> 4-Chloroaniline + Hydrochloric acid [EC 1.97.1.-].
Links 4-Chloroaniline and 4-Chlorocatechol. Reaction R07793: 4-Chloroaniline + Oxygen + 2 H+ <=> 4-Chlorocatechol + Ammonia [EC 1.14.-.-].
Cyclopropanecarboxylate <=> Cyclopropanecarboxyl-CoA. Reaction R07828: Cyclopropanecarboxylate + CoA + ATP <=> Cyclopropanecarboxyl-CoA + ADP + Orthophosphate [EC 6.2.1.-].
Reaction R07829: Cyclopropanecarboxyl-CoA <=> Crotonoyl-CoA [EC 5.5.1.-].
Links Dihydrophloroglucinol and 3-Hydroxy-5-oxohexanoate. Reaction R07831: Dihydrophloroglucinol + H2O <=> 3-Hydroxy-5-oxohexanoate [EC 3.7.1.-].
3-Hydroxy-5-oxohexanoate <=> 3-Hydroxy-5-oxohexanoyl-CoA. Reaction R07832: 3-Hydroxy-5-oxohexanoate + Acetyl-CoA <=> 3-Hydroxy-5-oxohexanoyl-CoA + Acetate [EC 2.8.3.8]. Catalysed by acetate CoA/acetoacetate CoA-transferase alpha subunit (atoD, K01034); acetate CoA/acetoacetate CoA-transferase beta subunit (atoA, K01035); acetate CoA-transferase (ydiF, K19709).
3-Hydroxy-5-oxohexanoyl-CoA <=> (S)-3-Hydroxybutanoyl-CoA. Reaction R07833: 3-Hydroxy-5-oxohexanoyl-CoA + CoA <=> (S)-3-Hydroxybutanoyl-CoA + Acetyl-CoA [EC 2.3.1.-].
Thiobenzamide <=> Thiobenzamide S-oxide. Reaction R07836: Thiobenzamide + Oxygen + NADPH + H+ <=> Thiobenzamide S-oxide + NADP+ + H2O [EC 1.14.13.-]. Catalysed by monooxygenase (ethA, K10215).
Thiobenzamide S-oxide <=> Thiobenzamide S,S-dioxide. Reaction R07837: Thiobenzamide S-oxide + NADPH + H+ + Oxygen <=> Thiobenzamide S,S-dioxide + NADP+ + H2O [EC 1.14.13.-]. Catalysed by monooxygenase (ethA, K10215).
Reaction R07838: Thiobenzamide S,S-dioxide <=> Benzonitrile.
Benzonitrile <=> Benzoate. Reaction R05591: Benzonitrile + 2 H2O <=> Benzoate + Ammonia [EC 3.5.5.1]. Catalysed by nitrilase (K01501).
Benzonitrile <=> Benzamide. Reaction R05596: Benzonitrile + H2O <=> Benzamide [EC 4.2.1.84]. Catalysed by nitrile hydratase subunit alpha (nthA, K01721); nitrile hydratase subunit beta (nthB, K20807).
Benzamide <=> Benzoate. Reaction R05590: Benzamide + H2O <=> Benzoate + Ammonia [EC 3.5.1.4]. Catalysed by amidase (amiE, K01426).
Trinitrotoluene <=> 4-Hydroxylamino-2,6-dinitrotoluene. Reaction R08014: Trinitrotoluene + 2 NADPH + 2 H+ <=> 4-Hydroxylamino-2,6-dinitrotoluene + 2 NADP+ + H2O [EC 1.-.-.-]. Catalysed by nitroreductase (nfsA, K10678); nitroreductase / dihydropteridine reductase (nfnB, nfsB, K10679); N-ethylmaleimide reductase (nemA, K10680).
Links 4-Hydroxylamino-2,6-dinitrotoluene and 2,4-Dihydroxylamino-6-nitrotoluene. Reaction R08015: 4-Hydroxylamino-2,6-dinitrotoluene + 2 NADPH + 2 H+ <=> 2,4-Dihydroxylamino-6-nitrotoluene + 2 NADP+ + H2O [EC 1.7.1.-].
Links 2,4-Dihydroxylamino-6-nitrotoluene and 4-Amino-2-hydroxylamino-6-nitrotoluene. Reaction R08016: 2,4-Dihydroxylamino-6-nitrotoluene + NADPH + H+ <=> 4-Amino-2-hydroxylamino-6-nitrotoluene + NADP+ + H2O [EC 1.7.1.-].
Reaction R08049: 4-Amino-2-hydroxylamino-6-nitrotoluene <=> 2,4-Diamino-6-nitrotoluene.
Reaction R08027: 2,4-Diamino-6-nitrotoluene <=> 2,4,6-Triaminotoluene.
Reaction R08040: 2,4,6-Triaminotoluene <=> 2,4,6-Trihydroxytoluene.
Reaction R08041: 2,4,6-Trihydroxytoluene <=> 4-Cresol.
Reaction R08034: 2,4-Diamino-6-nitrotoluene <=> 2,4-Diamino-6-hydroxylaminotoluene [EC 1.12.99.6, 1.2.7.1, 1.2.7.4]. Catalysed by pyruvate ferredoxin oxidoreductase alpha subunit (porA, K00169); pyruvate ferredoxin oxidoreductase beta subunit (porB, K00170); pyruvate ferredoxin oxidoreductase delta subunit (porD, K00171); pyruvate ferredoxin oxidoreductase gamma subunit (porC, porG, K00172); 2-oxoisovalerate/pyruvate ferredoxin oxidoreductase gamma subunit (vorG, porG, K00189); anaerobic carbon-monoxide dehydrogenase iron sulfur subunit (cooF, K00196); anaerobic carbon-monoxide dehydrogenase catalytic subunit (cooS, acsA, K00198); hydrogenase large subunit (hyaB, hybC, K06281); hydrogenase small subunit (hyaA, hybO, K06282); uptake hydrogenase small subunit (hupU, K23548); uptake hydrogenase large subunit (hupV, K23549).
Reaction R08035: 2,4-Diamino-6-hydroxylaminotoluene <=> 2,4,6-Triaminotoluene [EC 1.8.1.22]. Catalysed by dissimilatory sulfite reductase alpha subunit (dsrA, K11180); dissimilatory sulfite reductase beta subunit (dsrB, K11181); dissimilatory sulfite reductase flavoprotein subunit (dsrL, K27196).
2,4-Diamino-6-nitrotoluene <=> 4-Acetamido-2-amino-6-nitrotoluene. Reaction R08036: 2,4-Diamino-6-nitrotoluene + Acetyl-CoA <=> 4-Acetamido-2-amino-6-nitrotoluene + CoA [EC 2.3.1.5]. Catalysed by arylamine N-acetyltransferase (nat, K00622).
Links 4-Hydroxylamino-2,6-dinitrotoluene and 4-Amino-2,6-dinitrotoluene. Reaction R08018: 4-Hydroxylamino-2,6-dinitrotoluene + NADH + H+ <=> 4-Amino-2,6-dinitrotoluene + NAD+ + H2O [EC 1.7.1.-].
Links 4-Amino-2,6-dinitrotoluene and 2,4-Diamino-6-nitrotoluene. Reaction R08046: 4-Amino-2,6-dinitrotoluene + 3 NADH + 3 H+ <=> 2,4-Diamino-6-nitrotoluene + 3 NAD+ + 2 H2O [EC 1.7.1.-].
Links 4-Amino-2,6-dinitrotoluene and 4-Amino-2-hydroxylamino-6-nitrotoluene. Reaction R08047: 4-Amino-2,6-dinitrotoluene + 2 NADH + 2 H+ <=> 4-Amino-2-hydroxylamino-6-nitrotoluene + 2 NAD+ + H2O [EC 1.7.1.-].
Links 4-Hydroxylamino-2,6-dinitrotoluene and 4-Amino-2,6-dinitrotoluene. Reaction R08019: 4-Hydroxylamino-2,6-dinitrotoluene + NADPH + H+ <=> 4-Amino-2,6-dinitrotoluene + NADP+ + H2O [EC 1.7.1.-].
Trinitrotoluene <=> 4-Hydroxylamino-2,6-dinitrotoluene. Reaction R08017: Trinitrotoluene + 2 NADH + 2 H+ <=> 4-Hydroxylamino-2,6-dinitrotoluene + 2 NAD+ + H2O [EC 1.-.-.-]. Catalysed by nitroreductase (nfsA, K10678); nitroreductase / dihydropteridine reductase (nfnB, nfsB, K10679); N-ethylmaleimide reductase (nemA, K10680).
Trinitrotoluene <=> 2-Hydroxylamino-4,6-dinitrotoluene. Reaction R08042: Trinitrotoluene + 2 NADH + 2 H+ <=> 2-Hydroxylamino-4,6-dinitrotoluene + 2 NAD+ + H2O [EC 1.-.-.-]. Catalysed by nitroreductase (nfsA, K10678); nitroreductase / dihydropteridine reductase (nfnB, nfsB, K10679); N-ethylmaleimide reductase (nemA, K10680).
Links 2-Hydroxylamino-4,6-dinitrotoluene and 2-Amino-4,6-dinitrotoluene. Reaction R08043: 2-Hydroxylamino-4,6-dinitrotoluene + NADH + H+ <=> 2-Amino-4,6-dinitrotoluene + NAD+ + H2O [EC 1.7.1.-].
Reaction R08033: 2-Amino-4,6-dinitrotoluene <=> 2-Amino-4-nitrotoluene.
Links 2-Amino-4-nitrotoluene and 2,4-Diaminotoluene. Reaction R09230: 2-Amino-4-nitrotoluene + 3 NADH + 3 H+ <=> 2,4-Diaminotoluene + 3 NAD+ + 2 H2O [EC 1.7.1.-].
Links 2-Amino-4-nitrotoluene and 2,4-Diaminotoluene. Reaction R09240: 2-Amino-4-nitrotoluene + 3 NADPH + 3 H+ <=> 2,4-Diaminotoluene + 3 NADP+ + 2 H2O [EC 1.7.1.-].
Links 2-Amino-4,6-dinitrotoluene and 2,6-Diamino-4-nitrotoluene. Reaction R08044: 2-Amino-4,6-dinitrotoluene + 3 NADH + 3 H+ <=> 2,6-Diamino-4-nitrotoluene + 3 NAD+ + 2 H2O [EC 1.7.1.-].
Reaction R08030: 2,6-Diamino-4-nitrotoluene <=> 2,4,6-Triaminotoluene.
Links 2-Amino-4,6-dinitrotoluene and 2,4-Diamino-6-nitrotoluene. Reaction R08045: 2-Amino-4,6-dinitrotoluene + 3 NADH + 3 H+ <=> 2,4-Diamino-6-nitrotoluene + 3 NAD+ + 2 H2O [EC 1.7.1.-].
Nerol <=> cis-Citral. Reaction R08083: Nerol + NADP+ <=> cis-Citral + NADPH + H+ [EC 1.1.1.183]. Catalysed by alcohol/geraniol dehydrogenase (NADP+) (ahr, K12957).
Reaction R08099: cis-Citral <=> Geranial.
Links beta-Citronellol and (R)-(+)-Citronellal. Reaction R08084: beta-Citronellol + NADP+ <=> (R)-(+)-Citronellal + NADPH + H+ [EC 1.1.1.183]. Enzyme: geraniol dehydrogenase (NADP+).
Links (R)-(+)-Citronellal and Citronellate. Reaction R08087: (R)-(+)-Citronellal + NAD+ + H2O <=> Citronellate + NADH + H+ [EC 1.2.1.-]. Catalysed by citronellol/citronellal dehydrogenase (atuB, K13774); citronellol/citronellal dehydrogenase (atuG, K13775).
Citronellate <=> Citronellyl-CoA. Reaction R08088: Citronellate + CoA + ATP <=> Citronellyl-CoA + AMP + Diphosphate [EC 6.2.1.-]. Catalysed by citronellyl-CoA synthetase (atuH, K13776).
Citronellyl-CoA <=> Geranoyl-CoA. Reaction R08089: Citronellyl-CoA + Acceptor <=> Geranoyl-CoA + Reduced acceptor [EC 1.3.99.-]. Catalysed by citronellyl-CoA dehydrogenase (atuD, K11731).
Links (-)-Citronellol and (S)-(-)-Citronellal. Reaction R08085: (-)-Citronellol + NADP+ <=> (S)-(-)-Citronellal + NADPH + H+ [EC 1.1.1.183]. Enzyme: geraniol dehydrogenase (NADP+).
Links (S)-(-)-Citronellal and Citronellate. Reaction R08096: (S)-(-)-Citronellal + NAD+ + H2O <=> Citronellate + NADH + H+ [EC 1.2.1.-]. Catalysed by citronellol/citronellal dehydrogenase (atuB, K13774); citronellol/citronellal dehydrogenase (atuG, K13775).
